Signaling by phosphorylated juxtamembrane, extracellular and kinase domain KIT mutants

Organism: Homo sapiens
Source: Reactome R-HSA-9670439

Activation of the PI3K/mTOR, RAS/MAPK and STAT signaling pathways has been observed downstream of activated extracellular, juxtamembrane and kinase domain mutants of KIT, although downstream signaling has not been studied in great detail in all cases. Activation of these pathways contributes to cellular proliferation, avoidance of apoptosis, and actin cytoskeletal organization (Dunesing et al, 2004; Bauer et al, 2007; Chi et al, 2010; Bosbach et al, 2017; reviewed in Lennartsson and Roonstrand, 2012; Corless et al, 2011).
PMID: 22089421, 15007386, 17546049, 28923937, 20927104, 23073628

Part of: Signaling by KIT in disease

Steps in order:

Reaction 1: KIT mutants bind SFKs
Inputs: p7Y-KIT kinase, extracellular and juxtamembrane domain dimers [plasma membrane] + Src family tyrosine kinases (SFKs) [cytosol]
Outputs: KIT mutant dimers:SFKs [plasma membrane]
Signaling downstream of KIT mutants occurs in part through SRC family kinases, as is the case for the wild-type receptor (Paronetto et al, 2004; Krystal et al, 1998; Schittenhelm et al, 2006; Tatton et al, 2003; Timokhina et al, 1998; reviewed in Lanneartsson and Roonstrand, 2012). The dependence of different KIT mutants on SRC family signaling varies, however, with mutants such as the common D816V showing less requirement for SFK-mediated signaling (Sun et al, 2009).
Where:
  p7Y-KIT kinase, extracellular and juxtamembrane domain dimers = any of p7Y-juxtamembrane domain KIT mutant dimers, p7Y-kinase domain KIT mutants, p7Y-extracellular domain mutants of KIT
  p7Y-juxtamembrane domain KIT mutant dimers = any of p7Y-KIT K550I P551_V555del dimer, p7Y-KIT K550_K558del dimer, p7Y-KIT L576P dimer, p7Y-KIT P551_V555del dimer, p7Y-KIT V559D dimer, p7Y-KIT V559_V560del dimer, p7Y-KIT V560G dimer, p7Y-KIT W557_K558del dimer, p5Y-KIT V560_L576del dimer, p7Y-KIT V559A dimer, p7Y-KIT V559G dimer, p7Y-KIT V559I dimer, p7Y-KIT V560D dimer, p7Y-KIT V560E dimer, p7Y-KIT W557G dimer, p7Y-KIT W557R dimer
  p7Y-KIT K550I P551_V555del dimer = complex of 2 c-KIT {L-lysine 550 mutated, Deletion of residues 551 to 555, O4'-phospho-L-tyrosine at 568, O4'-phospho-L-tyrosine at 570, O4'-phospho-L-tyrosine at 703, O4'-phospho-L-tyrosine at 721, O4'-phospho-L-tyrosine at 730, O4'-phospho-L-tyrosine at 823, O4'-phospho-L-tyrosine at 936}
  p7Y-KIT K550_K558del dimer = complex of 2 c-KIT {Deletion of residues 550 to 558, O4'-phospho-L-tyrosine at 568, O4'-phospho-L-tyrosine at 570, O4'-phospho-L-tyrosine at 703, O4'-phospho-L-tyrosine at 721, O4'-phospho-L-tyrosine at 730, O4'-phospho-L-tyrosine at 823, O4'-phospho-L-tyrosine at 936}
  p7Y-KIT L576P dimer = complex of 2 c-KIT {L-leucine 576 mutated, O4'-phospho-L-tyrosine at 568, O4'-phospho-L-tyrosine at 570, O4'-phospho-L-tyrosine at 703, O4'-phospho-L-tyrosine at 721, O4'-phospho-L-tyrosine at 730, O4'-phospho-L-tyrosine at 823, O4'-phospho-L-tyrosine at 936}
  p7Y-KIT P551_V555del dimer = complex of 2 c-KIT {Deletion of residues 551 to 555, O4'-phospho-L-tyrosine at 568, O4'-phospho-L-tyrosine at 570, O4'-phospho-L-tyrosine at 703, O4'-phospho-L-tyrosine at 721, O4'-phospho-L-tyrosine at 730, O4'-phospho-L-tyrosine at 823, O4'-phospho-L-tyrosine at 936}
  p7Y-KIT V559D dimer = complex of 2 c-KIT {L-valine 559 mutated, O4'-phospho-L-tyrosine at 568, O4'-phospho-L-tyrosine at 570, O4'-phospho-L-tyrosine at 703, O4'-phospho-L-tyrosine at 721, O4'-phospho-L-tyrosine at 730, O4'-phospho-L-tyrosine at 823, O4'-phospho-L-tyrosine at 936}
  p7Y-KIT V559_V560del dimer = complex of 2 c-KIT {Deletion of residues 559 to 560, O4'-phospho-L-tyrosine at 568, O4'-phospho-L-tyrosine at 570, O4'-phospho-L-tyrosine at 703, O4'-phospho-L-tyrosine at 721, O4'-phospho-L-tyrosine at 730, O4'-phospho-L-tyrosine at 823, O4'-phospho-L-tyrosine at 936}
  p7Y-KIT V560G dimer = complex of 2 c-KIT {L-valine 560 mutated, O4'-phospho-L-tyrosine at 568, O4'-phospho-L-tyrosine at 570, O4'-phospho-L-tyrosine at 703, O4'-phospho-L-tyrosine at 721, O4'-phospho-L-tyrosine at 730, O4'-phospho-L-tyrosine at 823, O4'-phospho-L-tyrosine at 936}
  p7Y-KIT W557_K558del dimer = complex of 2 c-KIT {Deletion of residues 557 to 558, O4'-phospho-L-tyrosine at 568, O4'-phospho-L-tyrosine at 570, O4'-phospho-L-tyrosine at 703, O4'-phospho-L-tyrosine at 721, O4'-phospho-L-tyrosine at 730, O4'-phospho-L-tyrosine at 823, O4'-phospho-L-tyrosine at 936}
  p5Y-KIT V560_L576del dimer = complex of 2 c-KIT {Deletion of residues 560 to 576, O4'-phospho-L-tyrosine at 703, O4'-phospho-L-tyrosine at 721, O4'-phospho-L-tyrosine at 730, O4'-phospho-L-tyrosine at 823, O4'-phospho-L-tyrosine at 936}
  p7Y-KIT V559A dimer = complex of 2 c-KIT {L-valine 559 mutated, O4'-phospho-L-tyrosine at 568, O4'-phospho-L-tyrosine at 570, O4'-phospho-L-tyrosine at 703, O4'-phospho-L-tyrosine at 721, O4'-phospho-L-tyrosine at 730, O4'-phospho-L-tyrosine at 823, O4'-phospho-L-tyrosine at 936}
  p7Y-KIT V559G dimer = complex of 2 c-KIT {L-valine 559 mutated, O4'-phospho-L-tyrosine at 568, O4'-phospho-L-tyrosine at 570, O4'-phospho-L-tyrosine at 703, O4'-phospho-L-tyrosine at 721, O4'-phospho-L-tyrosine at 730, O4'-phospho-L-tyrosine at 823, O4'-phospho-L-tyrosine at 936}
  p7Y-KIT V559I dimer = complex of 2 c-KIT {L-valine 559 mutated, O4'-phospho-L-tyrosine at 568, O4'-phospho-L-tyrosine at 570, O4'-phospho-L-tyrosine at 703, O4'-phospho-L-tyrosine at 721, O4'-phospho-L-tyrosine at 730, O4'-phospho-L-tyrosine at 823, O4'-phospho-L-tyrosine at 936}
  p7Y-KIT V560D dimer = complex of 2 c-KIT {L-valine 560 mutated, O4'-phospho-L-tyrosine at 568, O4'-phospho-L-tyrosine at 570, O4'-phospho-L-tyrosine at 703, O4'-phospho-L-tyrosine at 721, O4'-phospho-L-tyrosine at 730, O4'-phospho-L-tyrosine at 823, O4'-phospho-L-tyrosine at 936}
  p7Y-KIT V560E dimer = complex of 2 c-KIT {L-valine 560 mutated, O4'-phospho-L-tyrosine at 568, O4'-phospho-L-tyrosine at 570, O4'-phospho-L-tyrosine at 703, O4'-phospho-L-tyrosine at 721, O4'-phospho-L-tyrosine at 730, O4'-phospho-L-tyrosine at 823, O4'-phospho-L-tyrosine at 936}
  p7Y-KIT W557G dimer = complex of 2 c-KIT {L-tryptophan 557 mutated, O4'-phospho-L-tyrosine at 568, O4'-phospho-L-tyrosine at 570, O4'-phospho-L-tyrosine at 703, O4'-phospho-L-tyrosine at 721, O4'-phospho-L-tyrosine at 730, O4'-phospho-L-tyrosine at 823, O4'-phospho-L-tyrosine at 936}
  p7Y-KIT W557R dimer = complex of 2 c-KIT {L-tryptophan 557 mutated, O4'-phospho-L-tyrosine at 568, O4'-phospho-L-tyrosine at 570, O4'-phospho-L-tyrosine at 703, O4'-phospho-L-tyrosine at 721, O4'-phospho-L-tyrosine at 730, O4'-phospho-L-tyrosine at 823, O4'-phospho-L-tyrosine at 936}
  p7Y-kinase domain KIT mutants = any of c-KIT {L-lysine 642 mutated, O4'-phospho-L-tyrosine at 568, O4'-phospho-L-tyrosine at 570, O4'-phospho-L-tyrosine at 703, O4'-phospho-L-tyrosine at 721, O4'-phospho-L-tyrosine at 730, O4'-phospho-L-tyrosine at 823, O4'-phospho-L-tyrosine at 936}, c-KIT {L-aspartic acid 816 mutated, O4'-phospho-L-tyrosine at 568, O4'-phospho-L-tyrosine at 570, O4'-phospho-L-tyrosine at 703, O4'-phospho-L-tyrosine at 721, O4'-phospho-L-tyrosine at 730, O4'-phospho-L-tyrosine at 823, O4'-phospho-L-tyrosine at 936}, c-KIT {L-asparagine 822 mutated, O4'-phospho-L-tyrosine at 568, O4'-phospho-L-tyrosine at 570, O4'-phospho-L-tyrosine at 703, O4'-phospho-L-tyrosine at 721, O4'-phospho-L-tyrosine at 730, O4'-phospho-L-tyrosine at 823, O4'-phospho-L-tyrosine at 936}, c-KIT {L-tyrosine 823 mutated, O4'-phospho-L-tyrosine at 568, O4'-phospho-L-tyrosine at 570, O4'-phospho-L-tyrosine at 703, O4'-phospho-L-tyrosine at 721, O4'-phospho-L-tyrosine at 730, O4'-phospho-L-tyrosine at 936}, c-KIT {L-valine 654 mutated, O4'-phospho-L-tyrosine at 568, O4'-phospho-L-tyrosine at 570, O4'-phospho-L-tyrosine at 703, O4'-phospho-L-tyrosine at 721, O4'-phospho-L-tyrosine at 730, O4'-phospho-L-tyrosine at 823, O4'-phospho-L-tyrosine at 936}, c-KIT {O4'-phospho-L-tyrosine at 568, O4'-phospho-L-tyrosine at 570, O4'-phospho-L-tyrosine at 703, O4'-phospho-L-tyrosine at 721, O4'-phospho-L-tyrosine at 730, O4'-phospho-L-tyrosine at 823, O4'-phospho-L-tyrosine at 936, L-alanine 829 mutated}
  p7Y-extracellular domain mutants of KIT = any of p7Y-KIT A502_Y503dup dimer, p7Y-KIT C443Y dimer, p7Y-KIT D419A dimer, p7Y-KIT K509I dimer, p7Y-KIT S476I dimer, p7Y-KIT T417-D419delinsY dimer, p7Y-KIT C443S dimer, p7Y-KIT D419G dimer, p7Y-KIT D419H dimer, p7Y-KIT D419N dimer, p7Y-KIT D419del dimer, p7Y-KIT N505_F508dup dimer, p7Y-KIT S476N dimer, p7Y-KIT S501_A502dup dimer
  p7Y-KIT A502_Y503dup dimer = complex of 2 p-7Y-KIT A502_Y503dup
  p-7Y-KIT A502_Y503dup: with Insertion of residues 502 to 503 at 504 from UniProt:P10721 KIT, O4'-phospho-L-tyrosine at 568, O4'-phospho-L-tyrosine at 570, O4'-phospho-L-tyrosine at 703, O4'-phospho-L-tyrosine at 721, O4'-phospho-L-tyrosine at 730, O4'-phospho-L-tyrosine at 823, O4'-phospho-L-tyrosine at 936
  p7Y-KIT C443Y dimer = complex of 2 p7Y-KIT C443Y
  p7Y-KIT C443Y: with O4'-phospho-L-tyrosine at 568, O4'-phospho-L-tyrosine at 570, O4'-phospho-L-tyrosine at 703, O4'-phospho-L-tyrosine at 721, O4'-phospho-L-tyrosine at 730, O4'-phospho-L-tyrosine at 823, O4'-phospho-L-tyrosine at 936
  p7Y-KIT D419A dimer = complex of 2 p7Y-KIT D419A
  p7Y-KIT D419A: with O4'-phospho-L-tyrosine at 568, O4'-phospho-L-tyrosine at 570, O4'-phospho-L-tyrosine at 703, O4'-phospho-L-tyrosine at 721, O4'-phospho-L-tyrosine at 730, O4'-phospho-L-tyrosine at 823, O4'-phospho-L-tyrosine at 936
  p7Y-KIT K509I dimer = complex of 2 p7Y-KIT K509I
  p7Y-KIT K509I: with O4'-phospho-L-tyrosine at 568, O4'-phospho-L-tyrosine at 570, O4'-phospho-L-tyrosine at 703, O4'-phospho-L-tyrosine at 721, O4'-phospho-L-tyrosine at 730, O4'-phospho-L-tyrosine at 823, O4'-phospho-L-tyrosine at 936
  p7Y-KIT S476I dimer = complex of 2 p7Y-KIT S476I
  p7Y-KIT S476I: with O4'-phospho-L-tyrosine at 568, O4'-phospho-L-tyrosine at 570, O4'-phospho-L-tyrosine at 703, O4'-phospho-L-tyrosine at 721, O4'-phospho-L-tyrosine at 730, O4'-phospho-L-tyrosine at 823, O4'-phospho-L-tyrosine at 936
  p7Y-KIT T417-D419delinsY dimer = complex of 2 p-7Y-KIT T417_D419delinsY
  p-7Y-KIT T417_D419delinsY: with Replacement of residues 417 to 419 by Y, O4'-phospho-L-tyrosine at 568, O4'-phospho-L-tyrosine at 570, O4'-phospho-L-tyrosine at 703, O4'-phospho-L-tyrosine at 721, O4'-phospho-L-tyrosine at 730, O4'-phospho-L-tyrosine at 823, O4'-phospho-L-tyrosine at 936
  p7Y-KIT C443S dimer = complex of 2 p7Y-KIT C443S
  p7Y-KIT C443S: with O4'-phospho-L-tyrosine at 568, O4'-phospho-L-tyrosine at 570, O4'-phospho-L-tyrosine at 703, O4'-phospho-L-tyrosine at 721, O4'-phospho-L-tyrosine at 730, O4'-phospho-L-tyrosine at 823, O4'-phospho-L-tyrosine at 936
  p7Y-KIT D419G dimer = complex of 2 p7Y-KIT D419G
  p7Y-KIT D419G: with O4'-phospho-L-tyrosine at 568, O4'-phospho-L-tyrosine at 570, O4'-phospho-L-tyrosine at 703, O4'-phospho-L-tyrosine at 721, O4'-phospho-L-tyrosine at 730, O4'-phospho-L-tyrosine at 823, O4'-phospho-L-tyrosine at 936
  p7Y-KIT D419H dimer = complex of 2 p7Y-KIT D419H
  p7Y-KIT D419H: with O4'-phospho-L-tyrosine at 568, O4'-phospho-L-tyrosine at 570, O4'-phospho-L-tyrosine at 703, O4'-phospho-L-tyrosine at 721, O4'-phospho-L-tyrosine at 730, O4'-phospho-L-tyrosine at 823, O4'-phospho-L-tyrosine at 936
  p7Y-KIT D419N dimer = complex of 2 p7Y-KIT D419N
  p7Y-KIT D419N: with O4'-phospho-L-tyrosine at 568, O4'-phospho-L-tyrosine at 570, O4'-phospho-L-tyrosine at 703, O4'-phospho-L-tyrosine at 721, O4'-phospho-L-tyrosine at 730, O4'-phospho-L-tyrosine at 823, O4'-phospho-L-tyrosine at 936
  p7Y-KIT D419del dimer = complex of 2 p7Y-KIT D419del
  p7Y-KIT D419del: with Deletion of residues 419 to 419, O4'-phospho-L-tyrosine at 568, O4'-phospho-L-tyrosine at 570, O4'-phospho-L-tyrosine at 703, O4'-phospho-L-tyrosine at 721, O4'-phospho-L-tyrosine at 730, O4'-phospho-L-tyrosine at 823, O4'-phospho-L-tyrosine at 936
  p7Y-KIT N505_F508dup dimer = complex of 2 p-7Y-KIT N505_F508dup
  p-7Y-KIT N505_F508dup: with Insertion of residues 505 to 508 at 509 from UniProt:P10721 KIT, O4'-phospho-L-tyrosine at 568, O4'-phospho-L-tyrosine at 570, O4'-phospho-L-tyrosine at 703, O4'-phospho-L-tyrosine at 721, O4'-phospho-L-tyrosine at 730, O4'-phospho-L-tyrosine at 823, O4'-phospho-L-tyrosine at 936
  p7Y-KIT S476N dimer = complex of 2 p7Y-KIT S476N
  p7Y-KIT S476N: with O4'-phospho-L-tyrosine at 568, O4'-phospho-L-tyrosine at 570, O4'-phospho-L-tyrosine at 703, O4'-phospho-L-tyrosine at 721, O4'-phospho-L-tyrosine at 730, O4'-phospho-L-tyrosine at 823, O4'-phospho-L-tyrosine at 936
  p7Y-KIT S501_A502dup dimer = complex of 2 p-7Y-KIT S501_A502dup
  p-7Y-KIT S501_A502dup: with Insertion of residues 501 to 502 at 503 from UniProt:P10721 KIT, O4'-phospho-L-tyrosine at 568, O4'-phospho-L-tyrosine at 570, O4'-phospho-L-tyrosine at 703, O4'-phospho-L-tyrosine at 721, O4'-phospho-L-tyrosine at 730, O4'-phospho-L-tyrosine at 823, O4'-phospho-L-tyrosine at 936
  Src family tyrosine kinases (SFKs) = any of Fyn, LYN, YES1, SRC-1, LCK
  KIT mutant dimers:SFKs = complex of p7Y-KIT kinase, extracellular and juxtamembrane domain dimers, Src family tyrosine kinases (SFKs)
PMID: 19265199, 23073628, 9788619, 12511554, 12475982, 16397263, 15039213, 9799234
Follows, from another pathway: Constitutive phosphorylation of kinase domain KIT mutants (in Signaling by kinase domain mutants of KIT); Phosphorylation of juxtamembrane domain KIT mutants (in Signaling by juxtamembrane domain KIT mutants)
Followed by: step 2

Reaction 2: JAK2 binds to p-KIT mutants
Inputs: KIT mutant dimers:SFKs [plasma membrane] + 2 JAK2 [cytosol]
Outputs: KIT mutant dimers:SFKs:JAK2 [plasma membrane]
Activation of STAT signaling has been observed downstream of a number of oncogenic KIT mutants, both juxtamembrane and kinase domain mutants, although the biological relevance or each STAT isoform varies between tumor types (Brizzi et al, 1999; Ning et al, 2001; Frost et al, 2002; Growney et al, 2005; Hana et al, 2017; Obata et al, 2017; Duensing et al, 2004; Bauer et al, 2007; Deberry et al, 1997; Ronnstrand, 2004). Although the pathway details haven't been examined in all cases, this likely occurs through the recruitment of JAK2 and SRC family kinases, as is the case for the wild type receptor (reviewed in Lennartsson and Roonstrand, 2012).
Where:
  KIT mutant dimers:SFKs:JAK2 = complex of p7Y-KIT kinase, extracellular and juxtamembrane domain dimers, Src family tyrosine kinases (SFKs), 2 JAK2
PMID: 9438854, 17546049, 11369651, 23073628, 10358045, 28192400, 15790786
Followed by: step 3

Reaction 3: Phosphorylation of JAK2 downstream of KIT mutants
Inputs: KIT mutant dimers:SFKs:JAK2 [plasma membrane] + 2 ATP [cytosol]
Outputs: 2 ADP [cytosol] + KIT mutant dimers:SFKs:p-JAK2 [plasma membrane]
Catalyst: KIT mutant dimers:SFKs:JAK2 [plasma membrane], protein tyrosine kinase activity (active unit: JAK2) (EC 2.7.10.2)
Although the details haven't been examined in detail in all cases, phosphorylation of JAK2 likely occurs downstream of oncogenic mutations of KIT, as is the case for the wild-type receptor (Brizzi et al, 1999; Ning et al, 2001; Hirota et al, 1998; reviewed in Lennartsson and Roonstrand, 2012).
Where:
  KIT mutant dimers:SFKs:p-JAK2 = complex of 2 p-Y1007-JAK2, KIT mutant dimers:SFKs
  p-Y1007-JAK2: with O4'-phospho-L-tyrosine at 1007
PMID: 9438854, 11369651, 23073628, 10358045
Followed by: step 4

Reaction 4: Recruitment of STATs by KIT mutants
Inputs: KIT mutant dimers:SFKs:p-JAK2 [plasma membrane] + 2 STATs [cytosol]
Outputs: KIT mutant dimers:SFKs:p-JAK2:STATs [plasma membrane]
Extracellular- , juxtamembrane- and kinase-domain mutants of KIT have been shown to signal through the STAT pathway, although the biological relevance or each STAT isoform varies between tumor types (Brizzi et al, 1999; Ning et al, 2001; Frost et al, 2002; Growney et al, 2005; Hara et al, 2017; Obata et al, 2017; Duensing et al, 2004; Bauer et al, 2007; Deberry et al, 1997; Ronnstrand, 2004). Although the pathway details haven't been examined in all cases, STAT pathway activation likely occurs through the recruitment of JAK2 and SRC family kinases, as is the case for the wild type receptor (reviewed in Lennartsson and Roonstrand, 2012).
Where:
  STATs = any of STAT1, STAT5A, STAT5B, STAT3
  KIT mutant dimers:SFKs:p-JAK2:STATs = complex of KIT mutant dimers:SFKs:p-JAK2, 2 STATs
PMID: 28403213, 15007386, 17546049, 15526160, 11369651, 23073628, 12481435, 10358045, 28192400, 9355737, 15790786
Followed by: step 5

Reaction 5: Phosphorylation of STATs downstream of KIT mutants
Inputs: 8 ATP [cytosol] + KIT mutant dimers:SFKs:p-JAK2:STATs [plasma membrane]
Outputs: 8 ADP [cytosol] + p-JAK2:SFKs:p-KIT mutants:p-STATs [plasma membrane]
Catalyst: KIT mutant dimers:SFKs:p-JAK2:STATs [plasma membrane], protein tyrosine kinase activity (EC 2.7.10.2)
Extracellular- , juxtamembrane- and kinase-domain mutants of KIT have been shown to activate the STAT pathway, as assessed by STAT phosphorylation. The biological relevance of each STAT isoform varies between tumor types (Brizzi et al, 1999; Ning et al, 2001; Frost et al, 2002; Growney et al, 2005; Hara et al, 2017; Obata et al, 2017; Duensing et al, 2004; Bauer et al, 2007; Deberry et al, 1997; Ronnstrand, 2004; reviewed in Lennartsson and Roonstrand, 2012).
Where:
  p-JAK2:SFKs:p-KIT mutants:p-STATs = complex of 2 p-Y1007-JAK2, KIT mutant dimers:SFKs, 2 p-STATs
  p-STATs = any of p-Y694-STAT5A, p-Y699-STAT5B, p-STAT1-alpha {O4'-phospho-L-tyrosine at 701}, p-Y705-STAT3(1-770)
  p-Y694-STAT5A: with O4'-phospho-L-tyrosine at 694
  p-Y699-STAT5B: with O4'-phospho-L-tyrosine at 699
  p-Y705-STAT3(1-770): with O4'-phospho-L-tyrosine at 705
PMID: 28403213, 15007386, 17546049, 15526160, 11369651, 23073628, 12481435, 10358045, 28192400, 9355737, 15790786
Followed by: step 6

Reaction 6: Dimerization of STATs downstream of KIT mutants
Inputs: p-JAK2:SFKs:p-KIT mutants:p-STATs
Outputs: p-JAK2:SFKs:p-KIT mutants:p-STAT dimers
Location: plasma membrane
Activation of STAT signaling suggests that STATs dimerize downstream of activating KIT mutations as is the case with the wild-type receptor, although this hasn't been directly demonstrated in all cases (Brizzi et al, 1999; Ning et al, 2001; Frost et al, 2002; Growney et al, 2005; Hara et al, 2017; Obata et al, 2017; Duensing et al, 2004; Bauer et al, 2007; Deberry et al, 1997; Ronnstrand, 2004; reviewed in Lennartsson and Roonstrand, 2012).
Where:
  p-JAK2:SFKs:p-KIT mutants:p-STAT dimers = complex of 2 p-Y1007-JAK2, KIT mutant dimers:SFKs, p-STAT dimer
  p-STAT dimer = complex of 2 p-STATs
PMID: 28403213, 15007386, 17546049, 15526160, 11369651, 23073628, 12481435, 10358045, 28192400, 9355737, 15790786
Followed by: step 7

Reaction 7: Disassociation and translocation of STATs to the nucleus downstream of KIT mutants
Inputs: p-JAK2:SFKs:p-KIT mutants:p-STAT dimers [plasma membrane]
Outputs: p-STAT dimers [nucleoplasm] + KIT mutant dimers:SFKs:p-JAK2 [plasma membrane]
STATs are assumed to dissociate from the receptor and translocate to the nucleus downstream of activated KIT receptors to propagate STAT-dependent signaling (Brizzi et al, 1999; Ning et al, 2001; Frost et al, 2002; Growney et al, 2005; Hara et al, 2017; Obata et al, 2017; Duensing et al, 2004; Bauer et al, 2007; Deberry et al, 1997; Ronnstrand, 2004; reviewed in Lennartsson and Roonstrand, 2012).
Where:
  p-STAT dimers = complex of 2 p-STATs
PMID: 28403213, 15007386, 17546049, 15526160, 11369651, 23073628, 12481435, 10358045, 28192400, 9355737, 15790786

Reaction 8: Phosphorylated KIT mutants bind PI3K
Inputs: p7Y-KIT kinase, extracellular and juxtamembrane domain dimers [plasma membrane] + PI3K alpha [cytosol]
Outputs: PI3K:p-KIT mutant dimers [plasma membrane]
PI3K-mediated signaling has been demonstrated downstream of a number of oncogenic KIT mutants, including extracellular, juxtamembrane and kinase domain mutants (Kemmer et al, 2004; Nakai et al, 2005; Hara et al, 2017; Obata et al, 2017; Duensing et al, 2004; Tarn et al, 2006; Rossi et al, 2006; Bauer et al, 2007; Bosbach et al, 2017; Zhu et al, 2007). In this pathway, KIT mutants are shown directly recruiting PI3K; pathway activation may also involve indirect recruitment through GRB2:GAB2, as in the wild-type pathway (reviewed in Lennnartsson and Roonstrand, 2012; Corless et al, 2011).
Where:
  PI3K alpha = complex of PIK3CA, PI3K-regulatory subunits
  PI3K-regulatory subunits = any of PIK3R1, PIK3R2, PIK3R3
  PI3K:p-KIT mutant dimers = complex of p7Y-KIT kinase, extracellular and juxtamembrane domain dimers, PI3K alpha
PMID: 22089421, 16188233, 28403213, 17546049, 28923937, 17452978, 16908864, 23073628, 16707477, 14695343, 28192400
Follows, from another pathway: Constitutive phosphorylation of kinase domain KIT mutants (in Signaling by kinase domain mutants of KIT); Phosphorylation of juxtamembrane domain KIT mutants (in Signaling by juxtamembrane domain KIT mutants)
Followed by: step 9

Reaction 9: KIT mutants:PI3K catalyze synthesis of PIP3
Inputs: PIP2 [plasma membrane] + ATP [cytosol]
Outputs: PIP3 [plasma membrane] + ADP [cytosol]
Catalyst: PI3K:p-KIT mutant dimers [plasma membrane], 1-phosphatidylinositol-3-kinase activity (active unit: PI3K) (EC 2.7.1.137)
PI3K/AKT signaling is initiated downstream of KIT juxtamembrane and kinase domain mutants, as assessed by the presence of phosphorylated AKT in Western analysis (Kemmer et al, 2004; Nakai et al, 2005; Duensing et al, 2004; Tarn et al, 2006; Rossi et al, 2006; Bauer et al, 2007; Bosbach et al, 2017; Zhu et sl, 2007; Serrano et al, 2019; reviewed in Lennartsson and Roonstrand, 2012).
Where:
  PIP2 = 1-phosphatidyl-1D-myo-inositol 4,5-bisphosphate(5-)
  PIP3 = 1-phosphatidyl-1D-myo-inositol 3,4,5-trisphosphate(7-)
PMID: 16188233, 17546049, 15007386, 28923937, 30792533, 23073628, 16707477, 14695343

Reaction 10: KIT mutants bind GRB2-SOS
Inputs: GRB2-1:SOS1 [cytosol] + p7Y-KIT kinase, extracellular and juxtamembrane domain dimers [plasma membrane]
Outputs: p-KIT mutants:GRB2:SOS [plasma membrane]
A number of activating extracellular-, juxtamembrane- and kinase-domain KIT mutants are believed to signal through the RAS/MAP kinase cascade, as assessed by the presence of phospho-ERK1 and 2 (also known as MAPK3 and MAPK1). Although the pathway has not been studied in detail, signaling downstream of KIT mutants likely involves recruitment of GRB2:SOS1, as is the case for the wild-type receptor Frost et al, 2002; Garner et al, 2014; Monsel et al, 2010; Obata et al, 2017; Chi et al, 2010; Ran et al, 2015; Serrano et al, 2015; Zhu et al, 2007; reviewed in Abbaspour Babaei et al, 2016; Lennartsson and Roonstrand, 2012).
Where:
  GRB2-1:SOS1 = complex of GRB2-1, SOS1
  p-KIT mutants:GRB2:SOS = complex of GRB2-1:SOS1, p7Y-KIT kinase, extracellular and juxtamembrane domain dimers
PMID: 17452978, 20927104, 23073628, 25572173, 19802003, 27536065, 12481435, 28192400, 24687822
Follows, from another pathway: Constitutive phosphorylation of kinase domain KIT mutants (in Signaling by kinase domain mutants of KIT); Phosphorylation of juxtamembrane domain KIT mutants (in Signaling by juxtamembrane domain KIT mutants)
Followed by: step 11

Reaction 11: p-KIT mutants:GRB2:SOS catalyzes nucleotide exchange on RAS
Inputs: p21 RAS:GDP [plasma membrane] + GTP [cytosol]
Outputs: GDP [cytosol] + p21 RAS:GTP [plasma membrane]
Catalyst: p-KIT mutants:GRB2:SOS [plasma membrane], guanyl-nucleotide exchange factor activity (active unit: SOS1)
Activation of the MAP kinase signaling pathway downstream of oncogenic KIT mutants, as evidenced by the presence of phosphorylated ERK proteins, likely depends on the SOS-mediated nucleotide exchange of GDP for GTP on RAS, as is the case for the wild-type receptor (Frost et al, 2002; Chi et al, 2010; Garner et al, 2014; Monsel et al, 2010; Obata et al, 2017; reviewed in Abbaspour Babaei et al, 2016; Lennartsson and Roonstrand, 2012).
Where:
  p21 RAS:GDP = complex of GDP, mature p21 RAS
  mature p21 RAS = any of S-Farn-Me-PalmS KRAS4A, S-Farn-Me PalmS NRAS, S-Farn-Me-2xPalmS HRAS, S-Farn-Me KRAS4B
  S-Farn-Me-PalmS KRAS4A: with S-farnesyl-L-cysteine methyl ester at 186, S-palmitoyl-L-cysteine at 180
  S-Farn-Me PalmS NRAS: with S-farnesyl-L-cysteine methyl ester at 186, S-palmitoyl-L-cysteine at 181
  S-Farn-Me-2xPalmS HRAS: with S-farnesyl-L-cysteine methyl ester at 186, S-palmitoyl-L-cysteine at 181, S-palmitoyl-L-cysteine at 184
  S-Farn-Me KRAS4B: with S-farnesyl-L-cysteine methyl ester at 185
  p21 RAS:GTP = complex of GTP, mature p21 RAS
PMID: 25239608, 23073628, 20927104, 19802003, 27536065, 12481435, 28192400

Genes (20): FYN, GRB2, HRAS, JAK2, KIT, KRAS, LCK, LYN, NRAS, PIK3CA, PIK3R1, PIK3R2, PIK3R3, SOS1, SRC, STAT1, STAT3, STAT5A, STAT5B, YES1